Caption: The bidirectional immune effects of radiotherapy on TIME. This diagram illustrates the dual immune-modulating effects of radiotherapy on the TIME. Radiotherapy induces immunogenic cell death (ICD) in tumor cells, releasing damage-associated molecular patterns (DAMPs) and tumor-associated antigens (TAAs). Cytosolic DNA activates the STING pathway, promoting dendritic cell (DCs) maturation and subsequent T cell priming. Conversely, radiotherapy simultaneously exerts immune-inhibitory effects by recruiting myeloid-derived suppressor cells (MDSCs), which establish a robust immunosuppressive network that can counteract the anti-tumor immune response and limit therapeutic efficacy
Paper: Reprogramming the tumor immune microenvironment in cervical cancer: synergy between radiotherapy and immunotherapy. Zhenyu Wang, et al. Mol Cancer. 2026;25(NA). PMC13015135, F5
Pathway figure: Bidirectional immune effects of radiotherapy on TIME
